L-methionine biosynthesis via de novo pathway in Haemophilus influenzae (strain PittEE)

Class: Amino-acid biosynthesis

Sub-pathway: L-methionine from L-homocysteine (MetE route)
Step 1 of 1: 5-methyltetrahydropteroyltriglutamate--homocysteine methyltransferase, gene metE (CGSHiEE_03520), UniProt A5UBH4, EC 2.1.1.14
  5-methyltetrahydropteroyltri-L-glutamate + L-homocysteine = tetrahydropteroyltri-L-glutamate + L-methionine [RHEA:21196]
  Cofactors: Zn(2+)
  Function: Catalyzes the transfer of a methyl group from 5-methyltetrahydrofolate to homocysteine resulting in methionine formation.
  Evidence for the pathway: by sequence model
